The calnexin cycle and ERAD
Iminosugar antivirals: the therapeutic sweet spot. Dominic S. Alonzi, et al. Biochem Soc Trans. 2017 Apr 15;45(2):571-582. PMC5390498, F2

The precursor glycan Glc3Man9GlcNAc2 (represented here for simplicity with the glucose residues as red triangles and the remaining portion of the glycan shown as black lines) is added to a peptide co-translationally. Cleavage of the terminal glucose residue by α-glu I leads to a form that can either bind to malectin or be further trimmed by α-glu II to become a substrate for calnexin/calreticulin. On release from calnexin/calreticulin, α-glu II can remove the remaining glucose residue. At this point properly folded proteins are exported to the Golgi for further processing, whilst misfolded proteins are either reglucosylated by UGGT for a ‘second chance’ at folding or directed to the ERAD pathway by ER mannosidase I (ER Man I), which removes a mannose residue from the B-arm of the glycan [,]. ER degradation-enhancing α-mannosidase-like proteins 1–3 (EDEM1–3) then act on the C-arm of the glycan followed by OS-9/XTP3-B-mediated delivery of the substrate to the Hrd1 ubiquitination complex through the interaction with a membrane-spanning adaptor protein, SEL1L [–]. PNGase separates the glycan from the protein and both segments are degraded [,].
